Curated chemical-gene interactions, Comparative Toxicogenomics Database
Organism: Rattus norvegicus

The compound results in decreased activity of protein:
- Crat, Ldhc (PMID 4035690)

Compound: n-butoxyacetic acid (MeSH C017095)
